Relations of Homo sapiens ATF4P4 in Comparative Toxicogenomics Database, through Pathway Commons

ATF4P4 is affected by N-methyl-4-phenylpyridinium [PMID 24810058]; aristolochic acid A [PMID 33212167].